Apoptosis pathways
Pattern Recognition Receptors and the Host Cell Death Molecular Machinery. Gustavo P. Amarante-Mendes, et al. Front Immunol. 2018;9:2379. PMC6232773, F1

Apoptosis pathways. The Intrinsic Pathway of apoptosis is activated when intracellular “stresses,” such as DNA or cytoskeleton damage or absence of growth/survival factors, are “perceived” by BH3-only members of the Bcl-2 family. These molecules become activated and migrate to the mitochondria where they facilitate or actively induce the release of apoptogenic factors, such as cytochrome c and SMAC/Diablo, to the cytosol. Cytochrome c associates with APAF-1 and pro-caspase-9 to form the apoptosome, resulting in the activation of caspase-9, which activates the effector caspases-3, -6, and -7, responsible for the biochemical and morphological modifications associated to apoptosis. SMAC/Diablo participates by preventing inhibition of caspases by IAPs. The extrinsic pathway of apoptosis initiates by the engagement of Death Receptor by their cognate Death Receptor Ligands causing the formation of the Death-inducing signaling complex (DISC). DISC is formed by the intracellular portion of the Death Receptors, the adaptor proteins TRADD and/or FADD and the pro-caspase-8 (or pro-caspase-10). Activated caspase-8 may directly activate the effector caspases or process the BH3-only protein Bid. Truncated Bid migrates to mitochondria and activates the extrinsic pathway of apoptosis.

Text mining of the figure suggests these Homo sapiens genes: BID, TNFRSF10B, TNFRSF10A, APAF1, FAS, TNFRSF1A, TNFRSF10C, DIABLO, TNFRSF10D, FADD, TNFRSF1B
